Organisms with evidence: Ochrobactrum sp. G-1
Source: MetaCyc

Reactions in order:
1. 2 glyphosate + oxygen => 2 (aminomethyl)phosphonate + 2 glyoxylate (EC 1.5.3.23)
   enzyme: glyphosate oxidoreductase [Ochrobactrum sp. G-1], encoded by gox (D2KI28); cofactors: FAD

Genes (1): gox

The pathway described above is: glyphosate degradation I

Identifier: PWY-7804
Pathway class: Glyphosate Degradation
Expected taxonomic range: Bacteria
